Pathway figure: Biological Functions of Strigolactones and Their Crosstalk With Other Phytohormones
Paper: Biological Functions of Strigolactones and Their Crosstalk With Other Phytohormones. Fenghui Wu, et al. Front Plant Sci. 2022;13:821563. PMC8908206, F1
Possible Homo sapiens genes, matched automatically to the figure's text: DAD1, CHRFAM7A, SELPLG, ALDH3A2, CALML3, CSRP3, COTL1, MLIP, AK6, DNAH8, TPD52L1, SPINK1

Caption: Genes encoding the enzymes involved in SL biosynthesis and signalling pathway identified in the four model species.
